MNXR137497: Elongation-1-for-methoxy-meroacid-1

Reaction: 8 NADH (MNXM10) + cis-19-docosanoyl-ACP (MNXM7182) + 8 Malonyl-acyl-carrierprotein- (MNXM731940) + 8 NADPH (MNXM738702) = cis-C38oyl-ACP (MNXM11010) + 8 CO2 (MNXM13) + 8 NADP(+) (MNXM5) + 8 ACP (MNXM740696) + 8 NAD(+) (MNXM8) + 8 H2O (WATER)
Not balanced or not checked.
Compounds:
- NADH (MNXM10; chebi:57945), C21H27N7O14P2, charge -2, SMILES NC(=O)C1=CN([C@@H]2O[C@H](COP(=O)([O-])OP(=O)([O-])OC[C@H]3O[C@@H](N4C=NC5=C4N=CN=C5N)[C@H](O)[C@@H]3O)[C@@H](O)[C@H]2O)C=CC1
- cis-19-docosanoyl-ACP (MNXM7182; seedM:cpd16911)
- Malonyl-acyl-carrierprotein- (MNXM731940; seedM:cpd11492)
- NADPH (MNXM738702; chebi:57783), C21H26N7O17P3, charge -4, SMILES NC(=O)C1=CN([C@@H]2O[C@H](COP(=O)([O-])OP(=O)([O-])OC[C@H]3O[C@@H](N4C=NC5=C4N=CN=C5N)[C@H](OP(=O)([O-])[O-])[C@@H]3O)[C@@H](O)[C@H]2O)C=CC1
- cis-C38oyl-ACP (MNXM11010; seedM:cpd16915)
- CO2 (MNXM13; chebi:16526), CO2, charge 0, SMILES O=C=O
- NADP(+) (MNXM5; chebi:58349), C21H25N7O17P3, charge -3, SMILES NC(=O)C1=CC=C[N+]([C@@H]2O[C@H](COP(=O)([O-])OP(=O)([O-])OC[C@H]3O[C@@H](N4C=NC5=C4N=CN=C5N)[C@H](OP(=O)([O-])[O-])[C@@H]3O)[C@@H](O)[C@H]2O)=C1
- ACP (MNXM740696; seedM:cpd11493)
- NAD(+) (MNXM8; chebi:57540), C21H26N7O14P2, charge -1, SMILES NC(=O)C1=CC=C[N+]([C@@H]2O[C@H](COP(=O)([O-])OP(=O)([O-])OC[C@H]3O[C@@H](N4C=NC5=C4N=CN=C5N)[C@H](O)[C@@H]3O)[C@@H](O)[C@H]2O)=C1
- H2O (WATER; mnx:WATER), H2O, charge 0, SMILES [H]O[H]

The same reaction in each source database:
- ModelSEED rxn13454 (Elongation-1-for-methoxy-meroacid-1; EL1MMER1): 8 NADH + 8 NADPH + 16 H+ + 8 Malonyl-acyl-carrierprotein- + cis-19-docosanoyl-ACP = 8 H2O + 8 NAD + 8 NADP + 8 CO2 + 8 ACP + cis-C38oyl-ACP
